Potassium Dichromate (part 3 of 3)
Rattus norvegicus, Comparative Toxicogenomics Database, MeSH D011192

- N-(oxo-5,6-dihydrophenanthridin-2-yl)-N,N-dimethylacetamide hydrochloride inhibits the reaction [[Potassium Dichromate results in increased lipid oxidation] which results in increased abundance of Malondialdehyde], in Kidney (PMID 18331393)
- Plant Extracts inhibits the reaction [[Fenitrothion co-treated with Potassium Dichromate] results in increased lipid oxidation], in Testis (PMID 30578656)
- Plant Extracts inhibits the reaction [[[Fenitrothion co-treated with Potassium Dichromate] results in increased lipid oxidation] which results in increased abundance of Thiobarbituric Acid Reactive Substances], in Testis (PMID 30578656)
- Plant Extracts inhibits the reaction [Potassium Dichromate results in increased lipid oxidation], in Testis (PMID 30578656)
- Plant Extracts inhibits the reaction [[Potassium Dichromate results in increased lipid oxidation] which results in increased abundance of Thiobarbituric Acid Reactive Substances], in Testis (PMID 30578656)
- Potassium Dichromate results in increased lipid oxidation, in Ovary (PMID 26348139)
- Potassium Dichromate results in increased lipid oxidation, in Sertoli Cells (PMID 28192182)
- Potassium Dichromate results in increased lipid oxidation, in Testis (PMID 30578656, 36416502)
- Potassium Dichromate results in increased lipid oxidation, in Kidney (PMID 18331393)
- [Potassium Dichromate results in increased lipid oxidation] which results in increased abundance of 4-hydroxy-2-nonenal, in Kidney (PMID 18331393)
- [Potassium Dichromate results in increased lipid oxidation] which results in increased abundance of 4-hydroxy-2-nonenal, in Testis (PMID 36416502)
- [Potassium Dichromate results in increased lipid oxidation] which results in increased abundance of Lipid Peroxides, in Ovary (PMID 26348139)
- [Potassium Dichromate results in increased lipid oxidation] which results in increased abundance of Lipid Peroxides, in Sertoli Cells (PMID 28192182)
- [Potassium Dichromate results in increased lipid oxidation] which results in increased abundance of Malondialdehyde, in Kidney (PMID 18331393)
- [Potassium Dichromate results in increased lipid oxidation] which results in increased abundance of Malondialdehyde, in Testis (PMID 36416502)
- [Potassium Dichromate results in increased lipid oxidation] which results in increased abundance of Thiobarbituric Acid Reactive Substances, in Testis (PMID 30578656)
- [Potassium Dichromate results in increased abundance of chromium hexavalent ion] which affects male gonad development, in Testis (PMID 33675932)
- [Zinc co-treated with Copper co-treated with Manganese co-treated with Potassium Dichromate co-treated with Nickel co-treated with Cadmium co-treated with Lead co-treated with Mercury] affects memory (PMID 30090589)
- Curcumin inhibits the reaction [Potassium Dichromate results in decreased mitochondrion organization], in Kidney Tubules, Epithelial Cells, Mitochondria (PMID 32980475)
- Potassium Dichromate results in decreased mitochondrion organization, in Kidney Tubules, Epithelial Cells, Mitochondria (PMID 32980475)
- [Potassium Dichromate results in increased abundance of chromium hexavalent ion] which results in decreased mitochondrion organization, in Testis, Mitochondria (PMID 36849043)
- [Zinc co-treated with Copper co-treated with Manganese co-treated with Potassium Dichromate co-treated with Nickel co-treated with Cadmium co-treated with Lead co-treated with Mercury] affects monoatomic ion homeostasis, in Serum (PMID 30090589)
- [[Zinc co-treated with Copper co-treated with Manganese co-treated with Potassium Dichromate co-treated with Nickel co-treated with Cadmium co-treated with Lead co-treated with Mercury] affects monoatomic ion homeostasis] which affects the abundance of Chlorides, in Serum (PMID 30090589)
- [[Zinc co-treated with Copper co-treated with Manganese co-treated with Potassium Dichromate co-treated with Nickel co-treated with Cadmium co-treated with Lead co-treated with Mercury] affects monoatomic ion homeostasis] which affects the abundance of Sodium, in Serum (PMID 30090589)
- [[Zinc co-treated with Copper co-treated with Manganese co-treated with Potassium Dichromate co-treated with Nickel co-treated with Cadmium co-treated with Lead co-treated with Mercury] affects monoatomic ion homeostasis] which results in decreased abundance of Calcium, in Serum (PMID 30090589)
- [[Zinc co-treated with Copper co-treated with Manganese co-treated with Potassium Dichromate co-treated with Nickel co-treated with Cadmium co-treated with Lead co-treated with Mercury] affects monoatomic ion homeostasis] which results in decreased abundance of Iron, in Serum (PMID 30090589)
- [[Zinc co-treated with Copper co-treated with Manganese co-treated with Potassium Dichromate co-treated with Nickel co-treated with Cadmium co-treated with Lead co-treated with Mercury] affects monoatomic ion homeostasis] which results in increased abundance of Phosphorus, in Serum (PMID 30090589)
- Potassium Dichromate results in decreased multicellular organismal movement, in Body Regions (PMID 36416502)
- Carvedilol inhibits the reaction [Potassium Dichromate results in decreased NADH dehydrogenase activity], in Kidney (PMID 25245570)
- Potassium Dichromate results in decreased NADH dehydrogenase activity, in Kidney (PMID 25245570)
- [Potassium Dichromate results in increased abundance of chromium hexavalent ion] which results in increased necrotic cell death, in Liver (PMID 28988497, 30974164)
- S-allylcysteine inhibits the reaction [[Potassium Dichromate results in increased abundance of chromium hexavalent ion] which results in increased necrotic cell death], in Liver (PMID 28988497)
- Potassium Dichromate results in increased negative regulation of appetite (PMID 36416502)
- Fenitrothion promotes the reaction [Potassium Dichromate results in increased negative regulation of glutathione peroxidase activity], in Testis (PMID 30578656)
- N-(oxo-5,6-dihydrophenanthridin-2-yl)-N,N-dimethylacetamide hydrochloride inhibits the reaction [Potassium Dichromate results in increased negative regulation of glutathione peroxidase activity], in Serum (PMID 18331393)
- Plant Extracts inhibits the reaction [Fenitrothion promotes the reaction [Potassium Dichromate results in increased negative regulation of glutathione peroxidase activity]], in Testis (PMID 30578656)
- Plant Extracts inhibits the reaction [Potassium Dichromate promotes the reaction [Fenitrothion results in increased negative regulation of glutathione peroxidase activity]], in Testis (PMID 30578656)
- Plant Extracts inhibits the reaction [Potassium Dichromate results in increased negative regulation of glutathione peroxidase activity], in Testis (PMID 30578656)
- Potassium Dichromate promotes the reaction [Fenitrothion results in increased negative regulation of glutathione peroxidase activity], in Testis (PMID 30578656)
- Potassium Dichromate results in increased negative regulation of glutathione peroxidase activity, in Testis (PMID 30578656)
- Potassium Dichromate results in increased negative regulation of glutathione peroxidase activity, in Serum (PMID 18331393)
- Potassium Dichromate results in increased negative regulation of histone H3-K27 trimethylation, in Ovarian Follicle (PMID 37931768)
- Potassium Dichromate results in increased negative regulation of histone H3-K9 trimethylation, in Ovarian Follicle (PMID 37931768)
- Potassium Dichromate results in increased negative regulation of ovarian follicle development, in Ovarian Follicle (PMID 37931768)
- [Potassium Dichromate results in increased positive regulation of histone H3-K27 trimethylation] which results in increased negative regulation of ovarian follicle development, in Ovarian Follicle, Oocytes (PMID 37931768)
- [Potassium Dichromate results in increased positive regulation of histone H3-K9 trimethylation] which results in increased negative regulation of ovarian follicle development, in Ovary, Oocytes, Granulosa Cells (PMID 37931768)
- Fenitrothion promotes the reaction [Potassium Dichromate results in increased negative regulation of phosphatase activity], in Testis (PMID 30578656)
- Plant Extracts inhibits the reaction [Fenitrothion promotes the reaction [Potassium Dichromate results in increased negative regulation of phosphatase activity]], in Testis (PMID 30578656)
- Plant Extracts inhibits the reaction [Potassium Dichromate promotes the reaction [Fenitrothion results in increased negative regulation of phosphatase activity]], in Testis (PMID 30578656)
- Plant Extracts inhibits the reaction [Potassium Dichromate results in increased negative regulation of phosphatase activity], in Testis (PMID 30578656)
- Potassium Dichromate promotes the reaction [Fenitrothion results in increased negative regulation of phosphatase activity], in Testis (PMID 30578656)
- Potassium Dichromate results in increased negative regulation of phosphatase activity, in Testis (PMID 30578656)
- Fenitrothion promotes the reaction [Potassium Dichromate results in increased negative regulation of superoxide dismutase activity], in Testis (PMID 30578656)
- Plant Extracts inhibits the reaction [Fenitrothion promotes the reaction [Potassium Dichromate results in increased negative regulation of superoxide dismutase activity]], in Testis (PMID 30578656)
- Plant Extracts inhibits the reaction [Potassium Dichromate promotes the reaction [Fenitrothion results in increased negative regulation of superoxide dismutase activity]], in Testis (PMID 30578656)
- Plant Extracts inhibits the reaction [Potassium Dichromate results in increased negative regulation of superoxide dismutase activity], in Testis (PMID 30578656)
- Potassium Dichromate promotes the reaction [Fenitrothion results in increased negative regulation of superoxide dismutase activity], in Testis (PMID 30578656)
- Potassium Dichromate results in increased negative regulation of superoxide dismutase activity, in Testis (PMID 30578656)
- Fenitrothion promotes the reaction [Potassium Dichromate results in increased negative regulation of testosterone secretion], in Serum (PMID 30578656)
- Plant Extracts inhibits the reaction [Fenitrothion promotes the reaction [Potassium Dichromate results in increased negative regulation of testosterone secretion]], in Testis (PMID 30578656)
- Plant Extracts inhibits the reaction [Potassium Dichromate promotes the reaction [Fenitrothion results in increased negative regulation of testosterone secretion]], in Serum (PMID 30578656)
- Plant Extracts inhibits the reaction [Potassium Dichromate results in increased negative regulation of testosterone secretion], in Serum (PMID 30578656)
- Potassium Dichromate promotes the reaction [Fenitrothion results in increased negative regulation of testosterone secretion], in Serum (PMID 30578656)
- Fenitrothion promotes the reaction [Potassium Dichromate results in increased negative regulation of transferase activity], in Testis (PMID 30578656)
- Fenitrothion promotes the reaction [[Potassium Dichromate results in increased negative regulation of transferase activity] which results in decreased transaminase activity], in Testis (PMID 30578656)
- Plant Extracts inhibits the reaction [Fenitrothion promotes the reaction [Potassium Dichromate results in increased negative regulation of transferase activity]], in Testis (PMID 30578656)
- Plant Extracts inhibits the reaction [Fenitrothion promotes the reaction [[Potassium Dichromate results in increased negative regulation of transferase activity] which results in decreased transaminase activity]], in Testis (PMID 30578656)
- Plant Extracts inhibits the reaction [Potassium Dichromate promotes the reaction [Fenitrothion results in increased negative regulation of transferase activity]], in Testis (PMID 30578656)
- Plant Extracts inhibits the reaction [Potassium Dichromate promotes the reaction [[Fenitrothion results in increased negative regulation of transferase activity] which results in increased transaminase activity]], in Testis (PMID 30578656)
- Plant Extracts inhibits the reaction [Potassium Dichromate results in increased negative regulation of transferase activity], in Testis (PMID 30578656)
- Plant Extracts inhibits the reaction [[Potassium Dichromate results in increased negative regulation of transferase activity] which results in decreased transaminase activity], in Testis (PMID 30578656)
- Potassium Dichromate promotes the reaction [Fenitrothion results in increased negative regulation of transferase activity], in Testis (PMID 30578656)
- Potassium Dichromate promotes the reaction [[Fenitrothion results in increased negative regulation of transferase activity] which results in increased transaminase activity], in Testis (PMID 30578656)
- Potassium Dichromate results in increased negative regulation of transferase activity, in Testis (PMID 30578656)
- [Potassium Dichromate results in increased negative regulation of transferase activity] which results in decreased transaminase activity, in Testis (PMID 30578656)
- Ascorbic Acid inhibits the reaction [Potassium Dichromate results in increased ovarian follicle atresia], in Ovarian Follicle (PMID 23470461)
- Potassium Dichromate results in increased ovarian follicle atresia, in Ovarian Follicle (PMID 23470461, 25568306, 26348139)
- Potassium Dichromate results in increased ovarian follicle development, in Ovarian Follicle (PMID 26348139)
- Potassium Dichromate results in increased positive regulation of apoptotic process, in Oocytes (PMID 25568306, 26348139)
- Potassium Dichromate results in increased positive regulation of apoptotic process, in Granulosa Cells (PMID 26348139)
- Potassium Dichromate results in increased positive regulation of apoptotic process, in Ovary (PMID 37931768)
- Potassium Dichromate results in decreased positive regulation of flagellated sperm motility, in Testis (PMID 28192182)
- Potassium Dichromate results in decreased positive regulation of glutathione peroxidase activity, in Ovary (PMID 26348139)
- Potassium Dichromate results in decreased positive regulation of glutathione peroxidase activity, in Sertoli Cells (PMID 28192182)
- Potassium Dichromate results in increased positive regulation of histone H3-K27 trimethylation, in Ovarian Follicle, Oocytes (PMID 37931768)
- Potassium Dichromate results in increased positive regulation of histone H3-K9 trimethylation, in Ovary, Oocytes, Granulosa Cells (PMID 37931768)
- [Fenitrothion co-treated with Potassium Dichromate] results in increased positive regulation of hydrogen peroxide biosynthetic process, in Testis (PMID 30578656)
- Plant Extracts inhibits the reaction [[Fenitrothion co-treated with Potassium Dichromate] results in increased positive regulation of hydrogen peroxide biosynthetic process], in Testis (PMID 30578656)
- Plant Extracts inhibits the reaction [Potassium Dichromate results in increased positive regulation of hydrogen peroxide biosynthetic process], in Testis (PMID 30578656)
- Potassium Dichromate results in increased positive regulation of hydrogen peroxide biosynthetic process, in Testis (PMID 30578656)
- Potassium Dichromate results in decreased positive regulation of multicellular organism growth (PMID 28192182)
- N-(oxo-5,6-dihydrophenanthridin-2-yl)-N,N-dimethylacetamide hydrochloride inhibits the reaction [Potassium Dichromate results in increased positive regulation of NAD+ ADP-ribosyltransferase activity], in Kidney (PMID 18331393)
- N-(oxo-5,6-dihydrophenanthridin-2-yl)-N,N-dimethylacetamide hydrochloride inhibits the reaction [[Potassium Dichromate results in increased positive regulation of NAD+ ADP-ribosyltransferase activity] which results in increased abundance of Poly Adenosine Diphosphate Ribose], in Kidney (PMID 18331393)
- Potassium Dichromate results in increased positive regulation of NAD+ ADP-ribosyltransferase activity, in Kidney (PMID 18331393)
- [Potassium Dichromate results in increased positive regulation of NAD+ ADP-ribosyltransferase activity] which results in increased abundance of Poly Adenosine Diphosphate Ribose, in Kidney (PMID 18331393)
- Potassium Dichromate results in decreased positive regulation of organ growth, in Testis (PMID 28192182)
- Potassium Dichromate results in increased positive regulation of reactive oxygen species biosynthetic process, in Sertoli Cells (PMID 28192182)
- [Potassium Dichromate results in increased positive regulation of reactive oxygen species biosynthetic process] which results in increased abundance of Hydrogen Peroxide, in Sertoli Cells (PMID 28192182)
- [Potassium Dichromate results in increased positive regulation of reactive oxygen species biosynthetic process] which results in increased abundance of Hydroxyl Radical, in Sertoli Cells (PMID 28192182)
- Potassium Dichromate results in decreased positive regulation of superoxide dismutase activity, in Ovary (PMID 26348139)
- Potassium Dichromate results in decreased positive regulation of superoxide dismutase activity, in Sertoli Cells (PMID 28192182)
- Potassium Dichromate results in decreased positive regulation of testosterone secretion, in Testis, Extracellular Fluid (PMID 28192182)
- Potassium Dichromate results in decreased positive regulation of testosterone secretion, in Serum (PMID 28192182)
- Ascorbic Acid inhibits the reaction [Potassium Dichromate results in decreased progesterone secretion], in Plasma (PMID 23470461)
- Potassium Dichromate results in decreased progesterone secretion, in Plasma (PMID 23470461)
- N-(oxo-5,6-dihydrophenanthridin-2-yl)-N,N-dimethylacetamide hydrochloride inhibits the reaction [Potassium Dichromate results in increased protein oxidation], in Kidney (PMID 18331393)
- N-(oxo-5,6-dihydrophenanthridin-2-yl)-N,N-dimethylacetamide hydrochloride inhibits the reaction [[Potassium Dichromate results in increased protein oxidation] which results in increased abundance of 3-nitrotyrosine], in Kidney (PMID 18331393)
- N-(oxo-5,6-dihydrophenanthridin-2-yl)-N,N-dimethylacetamide hydrochloride inhibits the reaction [[Potassium Dichromate results in increased protein oxidation] which results in increased abundance of Aldehydes], in Kidney (PMID 18331393)
- N-(oxo-5,6-dihydrophenanthridin-2-yl)-N,N-dimethylacetamide hydrochloride inhibits the reaction [[Potassium Dichromate results in increased protein oxidation] which results in increased abundance of Ketones], in Kidney (PMID 18331393)
- Potassium Dichromate results in increased protein oxidation, in Kidney (PMID 18331393)
- [Potassium Dichromate results in increased protein oxidation] which results in increased abundance of 3-nitrotyrosine, in Kidney (PMID 18331393)
- [Potassium Dichromate results in increased protein oxidation] which results in increased abundance of Aldehydes, in Kidney (PMID 18331393)
- [Potassium Dichromate results in increased protein oxidation] which results in increased abundance of Ketones, in Kidney (PMID 18331393)
- Potassium Dichromate affects regulation of cell size, in Fetus, Leydig Cells (PMID 30315952)
- Masoprocol inhibits the reaction [Potassium Dichromate results in increased response to oxidative stress], in Kidney (PMID 18155343)
- Potassium Dichromate results in increased response to oxidative stress, in Kidney (PMID 18155343)
- [Fenitrothion co-treated with Potassium Dichromate] results in decreased spermatogenesis, in Testis (PMID 30578656)
- Plant Extracts inhibits the reaction [[Fenitrothion co-treated with Potassium Dichromate] results in decreased spermatogenesis], in Testis (PMID 30578656)
- Plant Extracts inhibits the reaction [Potassium Dichromate results in decreased spermatogenesis], in Testis (PMID 30578656)
- Potassium Dichromate results in decreased spermatogenesis, in Testis (PMID 28192182, 30578656)
- Carvedilol inhibits the reaction [Potassium Dichromate results in decreased succinate dehydrogenase activity], in Kidney (PMID 25245570)
- Potassium Dichromate results in decreased succinate dehydrogenase activity, in Kidney (PMID 25245570)
- Ascorbic Acid inhibits the reaction [Potassium Dichromate results in decreased superoxide dismutase activity], in Plasma (PMID 23470461)
- Ascorbic Acid inhibits the reaction [Potassium Dichromate results in decreased superoxide dismutase activity], in Ovary (PMID 23470461)
- Ascorbic Acid inhibits the reaction [Potassium Dichromate results in decreased superoxide dismutase activity], in Granulosa Cells, Cells, Cultured (PMID 23470461)
- Ascorbic Acid inhibits the reaction [Potassium Dichromate results in decreased superoxide dismutase activity], in Theca Cells, Cells, Cultured (PMID 23470461)
- Ascorbic Acid inhibits the reaction [Potassium Dichromate results in decreased superoxide dismutase activity], in Granulosa Cells, Cell Line, Transformed (PMID 23470461)
- Carvedilol inhibits the reaction [Potassium Dichromate results in decreased superoxide dismutase activity], in Kidney (PMID 25245570)
- Potassium Dichromate results in decreased superoxide dismutase activity, in Kidney (PMID 25245570)
- Potassium Dichromate results in decreased superoxide dismutase activity, in Plasma (PMID 23470461)
- Potassium Dichromate results in decreased superoxide dismutase activity, in Ovary (PMID 23470461)
- Potassium Dichromate results in decreased superoxide dismutase activity, in Granulosa Cells, Cells, Cultured (PMID 23470461)
- Potassium Dichromate results in decreased superoxide dismutase activity, in Theca Cells, Cells, Cultured (PMID 23470461)
- Potassium Dichromate results in decreased superoxide dismutase activity, in Granulosa Cells, Cell Line, Transformed (PMID 23470461)
- [Potassium Dichromate results in increased abundance of chromium hexavalent ion] which results in decreased superoxide dismutase activity (PMID 28988497)
- [Potassium Dichromate results in increased abundance of chromium hexavalent ion] which results in decreased superoxide dismutase activity, in Testis (PMID 36849043)
- S-allylcysteine inhibits the reaction [[Potassium Dichromate results in increased abundance of chromium hexavalent ion] which results in decreased superoxide dismutase activity] (PMID 28988497)
- Potassium Dichromate affects testosterone biosynthetic process, in Serum (PMID 30315952)
- Ascorbic Acid inhibits the reaction [Potassium Dichromate results in decreased testosterone secretion], in Plasma (PMID 23470461)
- Potassium Dichromate results in decreased testosterone secretion, in Plasma (PMID 23470461)
- [Zinc co-treated with Copper co-treated with Manganese co-treated with Potassium Dichromate co-treated with Nickel co-treated with Cadmium co-treated with Lead co-treated with Mercury] affects thyroid hormone metabolic process, in Serum (PMID 30090589)
- [[Zinc co-treated with Copper co-treated with Manganese co-treated with Potassium Dichromate co-treated with Nickel co-treated with Cadmium co-treated with Lead co-treated with Mercury] affects thyroid hormone metabolic process] which results in increased abundance of Thyroxine, in Serum (PMID 30090589)
- N-(oxo-5,6-dihydrophenanthridin-2-yl)-N,N-dimethylacetamide hydrochloride inhibits the reaction [Potassium Dichromate results in decreased urate metabolic process], in Serum (PMID 18331393)
- N-(oxo-5,6-dihydrophenanthridin-2-yl)-N,N-dimethylacetamide hydrochloride inhibits the reaction [[Potassium Dichromate results in decreased urate metabolic process] which results in increased abundance of Urea], in Serum (PMID 18331393)
- Potassium Dichromate results in decreased urate metabolic process, in Serum (PMID 18331393)
- [Potassium Dichromate results in decreased urate metabolic process] which results in increased abundance of Urea, in Serum (PMID 18331393)
- [Potassium Dichromate results in increased abundance of chromium hexavalent ion] which results in increased vacuole organization, in Liver (PMID 30974164)
